Pathway: CMP-3-deoxy-D-manno-octulosonate biosynthesis
Organism: Burkholderia cenocepacia (strain HI2424)

Class: Nucleotide-sugar biosynthesis

Sub-pathway: CMP-3-deoxy-D-manno-octulosonate from 3-deoxy-D-manno-octulosonate and CTP
Step 1 of 1: 3-deoxy-manno-octulosonate cytidylyltransferase, gene kdsB (Bcen2424_2547), UniProt A0K9X0, EC 2.7.7.38
  3-deoxy-alpha-D-manno-oct-2-ulosonate + CTP = CMP-3-deoxy-beta-D-manno-octulosonate + diphosphate [RHEA:23448]
  Location: Cytoplasm
  Function: Activates KDO (a required 8-carbon sugar) for incorporation into bacterial lipopolysaccharide in Gram-negative bacteria.
  Evidence for the pathway: by sequence model
